Possible Homo sapiens genes, matched automatically to the figure's text: TLR4, INSR, EGFR, SRC, CDK5, SMAD2, STAT3, PLCG1, MMP2, BCL2, MMP9, FOXO1, MTOR

Caption: Upper parts of the schematic shows multiple classes of receptors, some that sense a variety of chemical stimuli and others that sense mechanical signals, all of which utilize GIV-GEF to transactivate G proteins. The solid arrow connecting RTKs and GIV indicates that the mechanism for such engagement is well understood. The broken arrows linking all other receptors and GIV indicate that little or nothing is known as to how GIV may engage with those receptors. Lower part of the schematic shows the consequence of such activation (when GIV-GEF is turned "ON") on diverse signaling pathway within the signaling network. Green = enhancement; Red = suppression. This profile of signaling is reversed when GIV-GEF is switched "OFF", i.e., enhanced signals are suppressed and vice versa. Shown in the middle are three known ways to inhibit GIV-dependent signaling (PKCθ selectively phosphoinhibits GIV-GEF[]; SHP-1 dephosphorylates tyrosine-phosphorylated GIV []) or activate (CDK5 phosphoactivates GIV-GEF []).
Paper: Heterotrimeric G Proteins: Breaking the rules of engagement, space and time. Krishna K. Midde, et al. Bioessays. ;38(4):379-393. PMC5123561, F3
Pathway figure: Heterotrimeric G Proteins: Breaking the rules of engagement, space and time
